MNXR193924: reaction in the MetaNetX namespace

Reaction: a mechlorethamine derived bis-guanyl compound + a DNA containing AP sites on opposing strands = a mechlorethamine derived interstrand DNA crosslink + H2O
Not balanced or not checked.
Compounds:
- a mechlorethamine derived bis-guanyl compound (MNXM1132407; metacycM:CPD-23534), C15H21N11O2, charge 2, SMILES CN(CC[N+]1=CNC2=C1C(=O)NC(N)=N2)CC[N+]1=CNC2=C1C(=O)NC(N)=N2
- a DNA containing AP sites on opposing strands (MNXM1135815; metacycM:A-DNA-WITH-OPPOSING-AP-SITE)
- a mechlorethamine derived interstrand DNA crosslink (MNXM1133942; metacycM:A-NM5-ICL), C25H33N11O20P4*4, charge -2, SMILES [*]OP(=O)([O-])OC[C@@H]1O[C@H](N2C=[N+](CCN(C)CC[N+]3=CN([C@H]4C[C@H](OP(=O)([O-])O[*])[C@@H](COP(=O)([O-])O[*])O4)C4=C3C(=O)NC(N)=N4)C3=C2N=C(N)NC3=O)C[C@H]1OP(=O)([O-])O[*]
- H2O (WATER; mnx:WATER), H2O, charge 0, SMILES [H]O[H]
EC numbers: 3.2.2

The same reaction in each source database:
- MetaCyc RXN0-7366: a mechlorethamine derived interstrand DNA crosslink + H2O => a DNA containing AP sites on opposing strands + a mechlorethamine derived bis-guanyl compound
